Ortholog: phenyllactate glucosyltransferase
KEGG ortholog K25582
Symbol: UGT1
EC: 2.4.1.399

Reactions catalysed
Phenyllactate + UDP-glucose <=> Phenyllactylglucose + UDP (R12916)

Pathways
Tropane, piperidine and pyridine alkaloid biosynthesis (map00960)
Biosynthesis of secondary metabolites (map01110)

Functional classification
Enzymes > 2. Transferases > 2.4  Glycosyltransferases > 2.4.1  Hexosyltransferases > 2.4.1.399  phenyllactate glucosyltransferase

References
Qiu F et al. Functional genomics analysis reveals two novel genes required for littorine biosynthesis. New Phytol 225:1906-1914 (2020) PMID:31705812
